Regulated entity: PPP1R3B
Type: protein
Organism: Homo sapiens
Identifier: Q86XI6
Protein name: Protein phosphatase 1 regulatory subunit 3B

Curated causal relations that act on it:
1. NHLRC1 (E3 ubiquitin-protein ligase NHLRC1) destabilizes PPP1R3B by ubiquitination.
  Evidence (PMID 18029386; Homo sapiens, HEK-293 cell): Here, we show that the laforin-malin complex downregulates PTG-induced glycogen synthesis in FTO2B hepatoma cells through a mechanism involving ubiquitination and degradation of PTG. We show here that laforin and malin play a crucial role in the regulation of glycogen biosynthesis in FTO2B hepatoma cells. In these cells, the laforin–malin complex counteracts the glycogenic effect of PTG because it promotes its ubiquitination and degradation.